Koduru2022 - Lactococcus lactis subsp. cremoris NZ9000 (BioModels MODEL2210190009): Phenylalanine, tyrosine and tryptophan biosynthesis
Organism: Lactococcus cremoris subsp. cremoris NZ9000
33 reactions and 26 genes.

1. 3 deoxy D arabino heptulosonate 7 phosphate synthetase, EC 2.5.1.54
   D Erythrose 4 phosphate + H2O + Phosphoenolpyruvate => 2 Dehydro 3 deoxy D arabino heptonate 7 phosphate + Phosphate  (cytoplasm)
   Genes: COBRAProtein165 or COBRAProtein166

2. 3 dehydroquinate synthase, EC 4.2.3.4
   2 Dehydro 3 deoxy D arabino heptonate 7 phosphate => 3_Dehydroquinate + Phosphate  (cytoplasm)
   Genes: COBRAProtein197

3. 3 dehydroquinate dehydratase, EC 4.2.1.10
   3_Dehydroquinate <=> 3_Dehydroshikimate + H2O  (cytoplasm)
   Genes: COBRAProtein195 or COBRAProtein196

4. shikimate dehdrogenase, EC 1.1.1.25
   3_Dehydroshikimate + H + Nicotinamide adenine dinucleotide phosphate reduced => NADP+ + Shikimate  (cytoplasm)
   Genes: COBRAProtein519

5. shikimate kinase, EC 2.7.1.71
   ATP + Shikimate => ADP + H + Shikimate 5 phosphate  (cytoplasm)
   Genes: COBRAProtein520

6. 3 phosphoshikimate 1 carboxyvinyltransferase, EC 2.5.1.19
   Phosphoenolpyruvate + Shikimate 5 phosphate <=> 5 O 1 Carboxyvinyl 3 phosphoshikimate + Phosphate  (cytoplasm)
   Genes: COBRAProtein481

7. chorismate synthase, EC 4.2.3.5
   5 O 1 Carboxyvinyl 3 phosphoshikimate => Chorismate + Phosphate  (cytoplasm)
   Genes: COBRAProtein137

8. anthranilate synthase, EC 4.1.3.27
   Chorismate + L_Glutamine => Anthranilate + L_Glutamate + H + Pyruvate  (cytoplasm)
   Genes: COBRAProtein77 and COBRAProtein78

9. anthranilate phosphoribosyltransferase, EC 2.4.2.18
   Anthranilate + 5 Phospho alpha D ribose 1 diphosphate => Diphosphate + N 5 Phospho D ribosyl anthranilate  (cytoplasm)
   Genes: COBRAProtein76

10. phosphoribosylanthranilate isomerase, EC 5.3.1.24
   N 5 Phospho D ribosyl anthranilate <=> 1 2 Carboxyphenylamino 1 deoxy D ribulose 5 phosphate  (cytoplasm)
   Genes: COBRAProtein470

11. indole 3 glycerol phosphate synthase, EC 4.1.1.48
   1 2 Carboxyphenylamino 1 deoxy D ribulose 5 phosphate + H => C 3 Indolyl glycerol 3 phosphate + CO2 + H2O  (cytoplasm)
   Genes: COBRAProtein330

12. indole-3-glycerol-phosphate lyase, EC 4.2.1.20
   C 3 Indolyl glycerol 3 phosphate <=> Glyceraldehyde 3 phosphate + Indole  (cytoplasm)
   Genes: COBRAProtein546 and COBRAProtein547

13. tryptophan synthase indole, EC 4.2.1.20
   Indole + L_Serine => H2O + L_Tryptophan  (cytoplasm)
   Genes: COBRAProtein546 and COBRAProtein547

14. aromatic amino acid aminotransferase phenylalanine, EC 2.6.1.58
   Indolepyruvate + L_Phenylalanine <=> Phenylpyruvate + L_Tryptophan  (cytoplasm)
   Genes: COBRAProtein62 or COBRAProtein64 or COBRAProtein63

15. aspartate transaminase, EC 2.6.1.58
   2_Oxoglutarate + L_Phenylalanine <=> L_Glutamate + Phenylpyruvate  (cytoplasm)
   Genes: COBRAProtein62 or COBRAProtein64 or COBRAProtein63

16. aspartate transaminase, EC 2.6.1.5
   2_Oxoglutarate + L_Tyrosine <=> 3 4 Hydroxyphenyl pyruvate + L_Glutamate  (cytoplasm)
   Genes: COBRAProtein62 or COBRAProtein64 or COBRAProtein63

17. aromatic amino acid aminotransferase tyrosine, EC 2.6.1.5
   4 Methyl 2 oxopentanoate + L_Tyrosine <=> 3 4 Hydroxyphenyl pyruvate + L_Leucine  (cytoplasm)
   Genes: COBRAProtein62 or COBRAProtein64 or COBRAProtein63

18. aromatic amino acid aminotransferase tyrosine, EC 2.6.1.5
   S 3 Methyl 2 oxopentanoate + L_Tyrosine <=> 3 4 Hydroxyphenyl pyruvate + L_Isoleucine  (cytoplasm)
   Genes: COBRAProtein62 or COBRAProtein64 or COBRAProtein63

19. aromatic amino acid aminotransferase tyrosine, EC 2.6.1.5
   Phenylpyruvate + L_Tyrosine <=> 3 4 Hydroxyphenyl pyruvate + L_Phenylalanine  (cytoplasm)
   Genes: COBRAProtein62 or COBRAProtein64 or COBRAProtein63

20. aromatic amino acid aminotransferase tyrosine, EC 2.6.1.5
   Indolepyruvate + L_Tyrosine <=> 3 4 Hydroxyphenyl pyruvate + L_Tryptophan  (cytoplasm)
   Genes: COBRAProtein62 or COBRAProtein64 or COBRAProtein63

21. aromatic amino acid aminotransferase tryptophan, EC 2.6.1.27
   4 Methyl 2 oxopentanoate + L_Tryptophan <=> Indolepyruvate + L_Leucine  (cytoplasm)
   Genes: COBRAProtein62 or COBRAProtein64 or COBRAProtein63

22. aromatic amino acid aminotransferase tryptophan, EC 2.6.1.27
   S 3 Methyl 2 oxopentanoate + L_Tryptophan <=> L_Isoleucine + Indolepyruvate  (cytoplasm)
   Genes: COBRAProtein62 or COBRAProtein64 or COBRAProtein63

23. aromatic amino acid aminotransferase phenylalanine, EC 2.6.1.58
   S 3 Methyl 2 oxopentanoate + L_Phenylalanine <=> L_Isoleucine + Phenylpyruvate  (cytoplasm)
   Genes: COBRAProtein62 or COBRAProtein64 or COBRAProtein63

24. Phenylpyruvate decarboxylase, EC 4.1.1.43
   H + Phenylpyruvate => CO2 + Phenylacetaldehyde  (cytoplasm)
   Genes: COBRAProtein451

25. phenylpyruvate oxidation chemical
   O2 + Phenylpyruvate => Benzaldehyde + H + Oxalate  (cytoplasm)

26. aromatic amino acid aminotransferase phenylalanine, EC 2.6.1.58
   4 Methyl 2 oxopentanoate + L_Phenylalanine <=> L_Leucine + Phenylpyruvate  (cytoplasm)
   Genes: COBRAProtein62 or COBRAProtein64 or COBRAProtein63

27. aromatic amino acid aminotransferase, EC 2.6.1.57
   L_Glutamate + keto-Phenylpyruvate <=> 2_Oxoglutarate + L_Phenylalanine  (cytoplasm)
   Genes: COBRAProtein62 or COBRAProtein62

28. chorismate mutase, EC 5.4.99.5
   Chorismate => Prephenate  (cytoplasm)
   Genes: COBRAProtein136

29. prephenate dehydrogenase, EC 1.3.1.12
   NAD+ + Prephenate => 3 4 Hydroxyphenyl pyruvate + CO2 + Nicotinamide adenine dinucleotide reduced  (cytoplasm)
   Genes: COBRAProtein467

30. prephenate dehydratase, EC 4.2.1.51
   H + Prephenate => CO2 + H2O + Phenylpyruvate  (cytoplasm)
   Genes: COBRAProtein468

31. L arogenate 2 oxoglutarate aminotransferase, EC 2.6.1.79
   L-Arogenate + Oxaloacetate <=> L_Aspartate + Prephenate  (cytoplasm)
   Genes: COBRAProtein62

32. shikimate dehdrogenase, EC 1.1.1.282
   3_Dehydroshikimate + H + Nicotinamide adenine dinucleotide reduced => NAD+ + Shikimate  (cytoplasm)
   Genes: COBRAProtein519

33. amidase, EC 3.5.1.4
   H2O + (Indol-3-yl)acetamide <=> Indole-3-acetate + Ammonium  (cytoplasm)
   Genes: COBRAProtein396 or COBRAProtein397 or COBRAProtein398

Genes: COBRAProtein76, COBRAProtein77, COBRAProtein78, COBRAProtein62, COBRAProtein64, COBRAProtein63, COBRAProtein136, COBRAProtein137, COBRAProtein165, COBRAProtein166, COBRAProtein195, COBRAProtein196, COBRAProtein197, COBRAProtein330, COBRAProtein396, COBRAProtein397, COBRAProtein398, COBRAProtein451, COBRAProtein467, COBRAProtein468, COBRAProtein470, COBRAProtein481, COBRAProtein519, COBRAProtein520, COBRAProtein546, COBRAProtein547